Ligand: ITGB1
Organism: Homo sapiens
Protein name: Integrin beta-1

Receptors in cell-cell communication lists:
- CD151 (CD151 antigen): listed by Cellinker (via LIANA), NicheNet v1; predicted
- ENG (Endoglin): listed by Cellinker (via LIANA), NicheNet v1; predicted
- SDC1 (Syndecan-1): listed by Cellinker (via LIANA), NicheNet v1; predicted
- VCAM1 (Vascular cell adhesion protein 1): listed by NicheNet v1, NicheNet v2; most lists have ligand and receptor the other way round
- ADAM12 (Disintegrin and metalloproteinase domain-containing protein 12): listed by Cellinker (via LIANA); most lists have ligand and receptor the other way round
- ADAM2 (Disintegrin and metalloproteinase domain-containing protein 2): listed by Cellinker (via LIANA); most lists have ligand and receptor the other way round
- ADAM9 (Disintegrin and metalloproteinase domain-containing protein 9): listed by Cellinker (via LIANA); most lists have ligand and receptor the other way round
- ADGRE5 (Adhesion G protein-coupled receptor E5): listed by ConnectomeDB2025; PMID 15576472
- CD36 (Platelet glycoprotein 4): listed by NicheNet v1; predicted
- CD46 (Membrane cofactor protein): listed by NicheNet v1; predicted
- CD47 (Leukocyte surface antigen CD47): listed by NicheNet v1; predicted
- CD81 (CD81 antigen): listed by Cellinker (via LIANA)
- CDH17 (Cadherin-17): listed by NicheNet v1; predicted
- CLDN11 (Claudin-11): listed by Cellinker (via LIANA)
- CSF2RB (Cytokine receptor common subunit beta): listed by NicheNet v1; predicted
- DAB2 (Disabled homolog 2): listed by NicheNet v1; predicted
- DAG1 (Dystroglycan 1): listed by NicheNet v1; predicted
- EFNA5 (Ephrin-A5): listed by Cellinker (via LIANA)
- EPHA2 (Ephrin type-A receptor 2): listed by NicheNet v1; predicted
- FAT1 (Protocadherin Fat 1): listed by NicheNet v1; predicted
- FLT4 (Vascular endothelial growth factor receptor 3): listed by NicheNet v1; predicted
- FZD6 (Frizzled-6): listed by NicheNet v1; predicted
- IGF1R (Insulin-like growth factor 1 receptor): listed by NicheNet v1; predicted
- IGF2R (Cation-independent mannose-6-phosphate receptor): listed by NicheNet v1; predicted
- ITGA1 (Integrin alpha-1): listed by NicheNet v1; predicted
- ITGA10 (Integrin alpha-10): listed by NicheNet v1; predicted
- ITGA11 (Integrin alpha-11): listed by NicheNet v1; predicted
- ITGA2 (Integrin alpha-2): listed by NicheNet v1; predicted
- ITGA3 (Integrin alpha-3): listed by NicheNet v1; predicted
- ITGA4 (Integrin alpha-4): listed by NicheNet v1; predicted
- ITGA5 (Integrin alpha-5): listed by NicheNet v1; predicted
- ITGA6 (Integrin alpha-6): listed by NicheNet v1; predicted
- ITGA7 (Integrin alpha-7): listed by NicheNet v1; predicted
- ITGA8 (Integrin alpha-8): listed by NicheNet v1; predicted
- ITGA9 (Integrin alpha-9): listed by NicheNet v1; predicted
- ITGAV (Integrin alpha-V): listed by NicheNet v1; predicted
- ITGAX (Integrin alpha-X): listed by NicheNet v1; predicted
- ITGB3 (Integrin beta-3): listed by NicheNet v1; predicted
- JAM2 (Junctional adhesion molecule B): listed by NicheNet v1; predicted
- JAM3 (Junctional adhesion molecule C): listed by NicheNet v1; most lists have ligand and receptor the other way round; predicted
- L1CAM (Neural cell adhesion molecule L1): listed by NicheNet v1; predicted
- NCSTN (Nicastrin): listed by NicheNet v1; predicted
- NTRK1 (High affinity nerve growth factor receptor): listed by NicheNet v1; predicted
- PDGFRB (Platelet-derived growth factor receptor beta): listed by NicheNet v1; predicted
- PLAUR (Urokinase plasminogen activator surface receptor): listed by NicheNet v1; predicted
- PTCH1 (Protein patched homolog 1): listed by NicheNet v1; predicted
- PTCH2 (Protein patched homolog 2): listed by NicheNet v1; predicted
- PTK2B (Protein-tyrosine kinase 2-beta): listed by NicheNet v1; predicted
- RACK1 (Small ribosomal subunit protein RACK1): listed by NicheNet v1; predicted
- SLC1A5 (Neutral amino acid transporter B(0)): listed by NicheNet v1; predicted
- VTN (Vitronectin): listed by NicheNet v1; most lists have ligand and receptor the other way round; predicted